HFD1 (SGD:S000004716)
Organism: Saccharomyces cerevisiae S288C
Type: Gene Ontology causal activity model

Annotated activities:
- HFD1 has 4-hydroxybenzaldehyde dehydrogenase (NAD+) activity [PMID 27669165]
- HFD1 has carboxylate reductase activity [PMID 22633490]
- HFD1 acts in sphingolipid metabolic process [PMID 22633490]
- HFD1 acts in aldehyde metabolic process [PMID 22633490]
- HFD1 acts in ubiquinone biosynthetic process [PMID 27669165, PMID 27693056]
- HFD1 acts in aldehyde catabolic process [PMID 25545362]
Other statements:
- 4-hydroxybenzaldehyde dehydrogenase (NAD+) activity
- HFD1 (located in endoplasmic reticulum) [PMID 26928762]
- HFD1 (located in endosome) [PMID 14562095]
- HFD1 (located in lipid droplet) [PMID 14562095]
- HFD1 (located in mitochondrial outer membrane) [PMID 16689936]
- HFD1 (located in mitochondrion) [PMID 14576278]